Curated chemical-gene interactions, Comparative Toxicogenomics Database
Organism: Chlorocebus aethiops

Effects on cell and tissue processes:
- the compound results in decreased positive regulation of Rac protein signal transduction, in COS Cells (PMID 27542411)

Compound: EHT 1864 (MeSH C506907)
